MNXR205772: reaction in the MetaNetX namespace

Reaction: NADP(+) (MNXM5) [side 1] + NADPH (MNXM738702) [side 2] = NADP(+) (MNXM5) [side 2] + NADPH (MNXM738702) [side 1]
Mass and charge balanced. Transport between compartments.
Compounds:
- NADP(+) (MNXM5; chebi:58349), C21H25N7O17P3, charge -3, SMILES NC(=O)C1=CC=C[N+]([C@@H]2O[C@H](COP(=O)([O-])OP(=O)([O-])OC[C@H]3O[C@@H](N4C=NC5=C4N=CN=C5N)[C@H](OP(=O)([O-])[O-])[C@@H]3O)[C@@H](O)[C@H]2O)=C1
- NADPH (MNXM738702; chebi:57783), C21H26N7O17P3, charge -4, SMILES NC(=O)C1=CN([C@@H]2O[C@H](COP(=O)([O-])OP(=O)([O-])OC[C@H]3O[C@@H](N4C=NC5=C4N=CN=C5N)[C@H](OP(=O)([O-])[O-])[C@@H]3O)[C@@H](O)[C@H]2O)C=CC1

The same reaction in each source database:
- VMH HMR_9725: Nicotinamide adenine dinucleotide phosphate [cytosol] + Nicotinamide adenine dinucleotide phosphate - reduced [nucleus] => Nicotinamide adenine dinucleotide phosphate - reduced [cytosol] + Nicotinamide adenine dinucleotide phosphate [nucleus]
